SCML2 (sex comb on midleg-like 2 (Drosophila))
Signalling relations curated in SPIKE. Organism: Homo sapiens.

- Upstream: ATM regulates (effect not stated) SCML2 by phosphorylation [Matsuoka 2007, PMID 17525332]